Curated chemical-gene interactions, Comparative Toxicogenomics Database
Organism: Acipenser transmontanus

The compound results in increased expression of mRNA:
- AHR, CYP1A (PMID 22446824)

The compound results in increased activity of protein:
- CYP1A (PMID 22446824)

Effects on cell and tissue processes:
- the compound affects signal transduction involved in regulation of gene expression (PMID 22446824)

Compound: beta-Naphthoflavone (MeSH D019324)
